Reaction: ATP + D-Homoserine <-> ADP + O-Phospho-D-homoserine (SABIO-RK)

Escherichia coli: homoserine kinase (EC 2.7.1.39), thrB (P00547). Source: Substrate specificity and identification of functional groups of homoserine kinase from Escherichia coli (PMID 8973190).
  D-Homoserine + ATP => O-Phospho-D-homoserine + ADP; rate law Michaelis-Menten; recombinant; 30 °C; kcat 8.3 ± 1.1 s^-1, kcat/Km(D-Homoserine) 260 ± 30 M^-1 s^-1, Km(D-Homoserine) 0.0318 ± 0.0072 M, concentration(ATP) 0.002 M